L-arabinose degradation via L-ribulose in Shigella boydii serotype 18 (strain CDC 3083-94 / BS512)

Class: Carbohydrate degradation

Sub-pathway: D-xylulose 5-phosphate from L-arabinose (bacterial route)
Step 1 of 3: L-arabinose isomerase, gene araA (SbBS512_E0054), UniProt B2U268, EC 5.3.1.4
  beta-L-arabinopyranose = L-ribulose [RHEA:14821]
  Cofactors: Mn(2+)
  Function: Catalyzes the conversion of L-arabinose to L-ribulose.
  Evidence for the pathway: by sequence model
Step 2 of 3: Ribulokinase, gene araB (SbBS512_E0055), UniProt B2U269, EC 2.7.1.16
  D-ribulose + ATP = D-ribulose 5-phosphate + ADP + H(+) [RHEA:17601]
  L-ribulose + ATP = L-ribulose 5-phosphate + ADP + H(+) [RHEA:22072]
  Evidence for the pathway: by sequence model
